lipopolysaccharide, Escherichia coli O111 B4
Palaemon elegans, Comparative Toxicogenomics Database, MeSH C440499

Lipopolysaccharide, Escherichia coli O111 B4 results in increased secretion of protein:
- ITP (PMID 15531641)
